Embryo Loss
Organism: Homo sapiens
Source: DisGeNet, disease

Members (7):
GPX4, GRK2, LCMT1, LIF, PARG, SLC31A1, UBE2N